Pathway figure: Strategies for Increasing Pancreatic Tumor Immunogenicity
Paper: Strategies for Increasing Pancreatic Tumor Immunogenicity. Burles A. Johnson, et al. Clin Cancer Res. ;23(7):1656-1669. PMC5466881, Figure 1
Possible Homo sapiens genes, matched automatically to the figure's text: CCL2, CD40, CD4, CXCL13, GEM

Caption: PDAC comprises of complex interactions between T cells, B cells, APCs, pancreatic tumor cells, and stromal elements. These interactions result in a profoundly immunosuppressive tumor microenvironment, and consequently single agent immunotherapy has been largely ineffective. However, emerging preclinical data has suggested that combination therapy may dramatically affect overall survival. Current trial design is being driven largely by this data. The figure summarizes major pathways in PDAC tumorigenesis that are being manipulated in clinical trials for patients with metastatic PDAC. Except for (G.), which represents in part IDO activated Tregs in TDLNs from a melanoma model (), this figure represents data known exclusively from PDAC models.(A.) Tregs and γδ T cells block Teff division and drive PDAC growth, while γδ T cells block T cell infiltration ().(B.) MDSCs and macrophages are mobilized into the TME by PDAC derived GM-CSF and CCL2, respectively. (,,).(C.) Macrophages block CD4+ T cell entry into the PDAC microenvironment. CD40 is expressed on these CD4+ T cells, and activation of the CD40 pathway concurrently with gemcitabine can drive T cell infiltration ().(D.) Stromal associated fibroblasts produce CXCL13, which recruits regulatory B cells into the TME. These regulatory B cells produce IL-35, which drives PDAC progression (,). These Bregs may be inhibited by BTK inhibitors, such as ibrutinib ().(E.) Tumor infiltrating macrophages stimulate PDAC progression. Blockade of the CSF1 receptor expressed by macrophages can lead to macrophage depletion, CTLA-4 upregulation on CD8+ T cells, and PD-L1 upregulation on pancreatic tumor cells (,).(F.) Stromal elements create a physical barrier to immune infiltration and therapeutic agents. Stromal fibroblasts block Treg accumulation and PDAC progression (), but targeting other stromal elements have achieved encouraging results. Stromal hyaluronic acid deposition results in decreased vascular patency (,), and FAK1 drives stromal fibrosis (). Inhibition of either target has led to decreased PDAC progression when combined with chemotherapy in preclinical models.(G.) IDO induction in DCs by tumors activate Tregs via MHC and CTLA4 pathways (,). In phase II studies, gemcitabine based therapy synergizes with IDO inhibition to improve response rates in PDAC (), possibly via transient depletion of Tregs (). This provides an immune system reset, allowing for chemotherapy-mediated elimination of previously activated Tregs, followed by indoximod mediated inhibition of subsequent Treg activation.(H.) Recent evidence suggests the Fusobacterium found within the PDAC microenvironment drives PDAC progression, but the mechanism of this is unknown ().
